DDT
Blattella germanica, Comparative Toxicogenomics Database, MeSH D003634

Interactions in context:
- GSTD1 protein results in decreased susceptibility to DDT (PMID 17331184)
- GSTD1 protein results in increased metabolism of DDT (PMID 17331184)
- SCN1A protein alternative form affects the susceptibility to DDT (PMID 27328896)
